Arcn1 (MGI:MGI:2387591)
Organism: Mus musculus
Type: Gene Ontology causal activity model

Annotated activities:
- Arcn1 acts causally upstream of or within pigmentation (occurs in hair) [PMID 20502676]
- Arcn1 acts causally upstream of or within Golgi vesicle transport (occurs in melanocyte) [PMID 20502676]
- Arcn1 acts causally upstream of or within cerebellar Purkinje cell layer maturation (results in maturation of cerebellum Purkinje cell layer) [PMID 20502676]
- Arcn1 acts causally upstream of or within adult locomotory behavior [PMID 20502676]
- Arcn1 has structural molecule activity [PMID 20502676]
Other statements:
- Arcn1 (located in COPI-coated vesicle (part of melanocyte)) [PMID 20502676]
- Arcn1 (located in Golgi apparatus (part of melanocyte)) [PMID 20502676]
- Arcn1 (located in endoplasmic reticulum (part of melanocyte)) [PMID 20502676]